A KEGG ortholog group

Functional classification:
KEGG Orthology (KO) > Brite Hierarchies > Protein families: signaling and cellular processes > Domain-containing proteins not elsewhere classified
Domain-containing proteins not elsewhere classified > Other domain-containing proteins > Others

This ortholog is major intrinsically disordered Notch2-binding receptor 1.
KEGG ortholog K24829
Symbol: MINAR1

Genes in model organisms:
Homo sapiens (human): MINAR1
Mus musculus (house mouse): Minar1
Rattus norvegicus (rat): Minar1
Danio rerio (zebrafish): minar1

References:
Ho RX et al. MINAR1 is a Notch2-binding protein that inhibits angiogenesis and breast cancer growth. J Mol Cell Biol 10:195-204 (2018) PMID:29329397
